pigt (ZFIN:ZDB-GENE-090313-46)
Organism: Danio rerio
Type: Gene Ontology causal activity model

Annotated activities:
- pigt acts causally upstream of or within gastrulation [mutant phenotype: PMID 23636107]